# RNA polymerase II complex, chromatin structure modifying 3

Organism: Homo sapiens

## Subunits
Cyclin-C (CCNC, UniProt P24863). Component of the Mediator complex, a coactivator involved in regulated gene transcription of nearly all RNA polymerase II-dependent genes. Mediator functions as a bridge to convey information from gene-specific regulatory proteins to the basal RNA polymerase II transcription machinery. Mediator is recruited to promoters by direct interactions with regulatory proteins and serves as a scaffold for the assembly of a functional preinitiation complex with RNA polymerase II and the general transcription factors. Binds to and activates cyclin-dependent kinase CDK8 that phosphorylates the CTD (C-terminal domain) of the large subunit of RNA polymerase II (RNAp II), which may inhibit the formation of a transcription initiation complex.
Cell division protein kinase 8 (CDK8, UniProt P49336), EC 2.7.11.22; 2.7.11.23. Component of the Mediator complex, a coactivator involved in regulated gene transcription of nearly all RNA polymerase II-dependent genes. Mediator functions as a bridge to convey information from gene-specific regulatory proteins to the basal RNA polymerase II transcription machinery. Mediator is recruited to promoters by direct interactions with regulatory proteins and serves as a scaffold for the assembly of a functional preinitiation complex with RNA polymerase II and the general transcription factors. Phosphorylates the CTD (C-terminal domain) of the large subunit of RNA polymerase II (RNAp II), which may inhibit the formation of a transcription initiation complex. Phosphorylates CCNH leading to down-regulation of the TFIIH complex and transcriptional repression. Recruited through interaction with MAML1 to hyperphosphorylate the intracellular domain of NOTCH, leading to its degradation
CREB-binding protein (CREBBP, UniProt Q92793), EC 2.3.1.48. Acetylates histones, giving a specific tag for transcriptional activation. Also acetylates non-histone proteins, like NCOA3 and FOXO1. Binds specifically to phosphorylated CREB and enhances its transcriptional activity toward cAMP-responsive genes. Acts as a coactivator of ALX1 in the presence of EP300.
TFIIH basal transcription factor complex helicase XPB subunit (ERCC3, UniProt P19447), EC 3.6.4.12. ATP-dependent 3'-5' DNA helicase, component of the core-TFIIH basal transcription factor, involved in nucleotide excision repair (NER) of DNA and, when complexed to CAK, in RNA transcription by RNA polymerase II. Acts by opening DNA either around the RNA transcription start site or the DNA damage.
Transcription initiation factor IIB (GTF2B, UniProt Q00403). General factor that plays a major role in the activation of eukaryotic genes transcribed by RNA polymerase II.
General transcription factor IIF subunit 1 (GTF2F1, UniProt P35269). TFIIF is a general transcription initiation factor that binds to RNA polymerase II and helps to recruit it to the initiation complex in collaboration with TFIIB. It promotes transcription elongation.
General transcription factor IIH subunit 3 (GTF2H3, UniProt Q13889). Component of the core-TFIIH basal transcription factor involved in nucleotide excision repair (NER) of DNA and, when complexed to CAK, in RNA transcription by RNA polymerase II. Anchors XPB.
Mediator of RNA polymerase II transcription subunit 21 (MED21, UniProt Q13503). Component of the Mediator complex, a coactivator involved in the regulated transcription of nearly all RNA polymerase II-dependent genes. Mediator functions as a bridge to convey information from gene-specific regulatory proteins to the basal RNA polymerase II transcription machinery. Mediator is recruited to promoters by direct interactions with regulatory proteins and serves as a scaffold for the assembly of a functional preinitiation complex with RNA polymerase II and the general transcription factors.
Histone acetyltransferase KAT2B (KAT2B, UniProt Q92831), EC 2.3.1.48. Functions as a histone acetyltransferase (HAT) to promote transcriptional activation. Has significant histone acetyltransferase activity with core histones (H3 and H4), and also with nucleosome core particles. Inhibits cell-cycle progression and counteracts the mitogenic activity of the adenoviral oncoprotein E1A. In case of HIV-1 infection, it is recruited by the viral protein Tat. Regulates Tat's transactivating activity and may help inducing chromatin remodeling of proviral genes.
DNA-directed RNA polymerase II subunit RPB1 (POLR2A, UniProt P24928), EC 2.7.7.6; 2.7.7.48. DNA-dependent RNA polymerase catalyzes the transcription of DNA into RNA using the four ribonucleoside triphosphates as substrates. Largest and catalytic component of RNA polymerase II which synthesizes mRNA precursors and many functional non-coding RNAs. Forms the polymerase active center together with the second largest subunit. Pol II is the central component of the basal RNA polymerase II transcription machinery. It is composed of mobile elements that move relative to each other. RPB1 is part of the core element with the central large cleft, the clamp element that moves to open and close the cleft and the jaws that are thought to grab the incoming DNA template. At the start of transcription, a single stranded DNA template strand of the promoter is positioned within the central active site cleft of Pol II. A bridging helix emanates from RPB1 and crosses the cleft near the catalytic site and is thought to promote translocation of Pol II by acting as a ratchet that moves the RNA-DNA hybrid through the active site by switching from straight to bent conformations at each step of nucleotide addition. During transcription elongation, Pol II moves on the template as the transcript elongates. Elongation is influenced by the phosphorylation status of the C-terminal domain (CTD) of Pol II largest subunit (RPB1), which serves as a platform for assembly of factors that regulate transcription initiation, elongation, termination and mRNA processing. Acts as a RNA-dependent RNA polymerase when associated with small delta antigen of Hepatitis delta virus, acting both as a replicate and transcriptase for the viral RNA circular genome.
Probable global transcription activator SNF2L2 (SMARCA2, UniProt P51531), EC 3.6.4.-. Transcriptional coactivator cooperating with nuclear hormone receptors to potentiate transcriptional activation. Belongs to the neural progenitors-specific chromatin remodeling complex (npBAF complex) and the neuron-specific chromatin remodeling complex (nBAF complex). During neural development a switch from a stem/progenitor to a postmitotic chromatin remodeling mechanism occurs as neurons exit the cell cycle and become committed to their adult state. The transition from proliferating neural stem/progenitor cells to postmitotic neurons requires a switch in subunit composition of the npBAF and nBAF complexes. As neural progenitors exit mitosis and differentiate into neurons, npBAF complexes which contain ACTL6A/BAF53A and PHF10/BAF45A, are exchanged for homologous alternative ACTL6B/BAF53B and DPF1/BAF45B or DPF3/BAF45C subunits in neuron-specific complexes (nBAF). The npBAF complex is essential for the self-renewal/proliferative capacity of the multipotent neural stem cells. The nBAF complex along with CREST plays a role regulating the activity of genes essential for dendrite growth (By similarity).
Transcription activator BRG1 (SMARCA4, UniProt P51532), EC 3.6.4.-. Transcriptional coactivator cooperating with nuclear hormone receptors to potentiate transcriptional activation. Component of the CREST-BRG1 complex, a multiprotein complex that regulates promoter activation by orchestrating a calcium-dependent release of a repressor complex and a recruitment of an activator complex. In resting neurons, transcription of the c-FOS promoter is inhibited by BRG1-dependent recruitment of a phospho-RB1-HDAC repressor complex. Upon calcium influx, RB1 is dephosphorylated by calcineurin, which leads to release of the repressor complex. At the same time, there is increased recruitment of CREBBP to the promoter by a CREST-dependent mechanism, which leads to transcriptional activation. The CREST-BRG1 complex also binds to the NR2B promoter, and activity-dependent induction of NR2B expression involves a release of HDAC1 and recruitment of CREBBP. Belongs to the neural progenitors-specific chromatin remodeling complex (npBAF complex) and the neuron-specific chromatin remodeling complex (nBAF complex). During neural development a switch from a stem/progenitor to a post-mitotic chromatin remodeling mechanism occurs as neurons exit the cell cycle and become committed to their adult state. The transition from proliferating neural stem/progenitor cells to post-mitotic neurons requires a switch in subunit composition of the npBAF and nBAF complexes. As neural progenitors exit mitosis and differentiate into neurons, npBAF complexes which contain ACTL6A/BAF53A and PHF10/BAF45A, are exchanged for homologous alternative ACTL6B/BAF53B and DPF1/BAF45B or DPF3/BAF45C subunits in neuron-specific complexes (nBAF). The npBAF complex is essential for the self-renewal/proliferative capacity of the multipotent neural stem cells. The nBAF complex along with CREST plays a role regulating the activity of genes essential for dendrite growth. SMARCA4/BAF190A may promote neural stem cell self-renewal/proliferation by enhancing Notch-dependent proliferative signals, while concurrently making the neural stem cell insensitive to SHH-dependent differentiating cues (By similarity). Acts as a corepressor of ZEB1 to regulate E-cadherin transcription and is required for induction of epithelial-mesenchymal transition (EMT) by ZEB1.
SWI/SNF-related matrix-associated actin-dependent regulator of chromatin subfamily B member 1 (SMARCB1, UniProt Q12824). Core component of the BAF (hSWI/SNF) complex. This ATP-dependent chromatin-remodeling complex plays important roles in cell proliferation and differentiation, in cellular antiviral activities and inhibition of tumor formation. The BAF complex is able to create a stable, altered form of chromatin that constrains fewer negative supercoils than normal. This change in supercoiling would be due to the conversion of up to one-half of the nucleosomes on polynucleosomal arrays into asymmetric structures, termed altosomes, each composed of 2 histones octamers. Stimulates in vitro the remodeling activity of SMARCA4/BRG1/BAF190A. Involved in activation of CSF1 promoter. Belongs to the neural progenitors-specific chromatin remodeling complex (npBAF complex) and the neuron-specific chromatin remodeling complex (nBAF complex). During neural development a switch from a stem/progenitor to a post-mitotic chromatin remodeling mechanism occurs as neurons exit the cell cycle and become committed to their adult state. The transition from proliferating neural stem/progenitor cells to post-mitotic neurons requires a switch in subunit composition of the npBAF and nBAF complexes. As neural progenitors exit mitosis and differentiate into neurons, npBAF complexes which contain ACTL6A/BAF53A and PHF10/BAF45A, are exchanged for homologous alternative ACTL6B/BAF53B and DPF1/BAF45B or DPF3/BAF45C subunits in neuron-specific complexes (nBAF). The npBAF complex is essential for the self-renewal/proliferative capacity of the multipotent neural stem cells. The nBAF complex along with CREST plays a role regulating the activity of genes essential for dendrite growth (By similarity). Plays a key role in cell-cycle control and causes cell cycle arrest in G0/G1.